Adenosylcobalamin biosynthesis in Clostridium kluyveri (strain NBRC 12016)

Class: Cofactor biosynthesis

Member: Cobyric acid synthase, gene cobQ (CKR_0643), UniProt B9DZL9
  Function: Catalyzes amidations at positions B, D, E, and G on adenosylcobyrinic A,C-diamide. NH(2) groups are provided by glutamine, and one molecule of ATP is hydrogenolyzed for each amidation.
  Evidence for the pathway: by sequence model

Sub-pathway: cob(II)yrinate a,c-diamide from sirohydrochlorin (anaerobic route)
Step 6 of 10: Cobalt-precorrin-5B C(1)-methyltransferase, gene cbiD (CKR_0646), UniProt B9DZM2, EC 2.1.1.195
  Co-precorrin-5B + S-adenosyl-L-methionine = Co-precorrin-6A + S-adenosyl-L-homocysteine [RHEA:26285]
  Evidence for the pathway: by sequence model

Sub-pathway: adenosylcobalamin from cob(II)yrinate a,c-diamide
Step 7 of 7: Adenosylcobinamide-GDP ribazoletransferase, gene cobS (CKR_2949), UniProt B9E675, EC 2.7.8.26
  alpha-ribazole + adenosylcob(III)inamide-GDP = adenosylcob(III)alamin + GMP + H(+) [RHEA:16049]
  alpha-ribazole 5'-phosphate + adenosylcob(III)inamide-GDP = adenosylcob(III)alamin 5'-phosphate + GMP + H(+) [RHEA:23560]
  Cofactors: Mg(2+)
  Location: Cell membrane; Multi-pass membrane protein
  Function: Joins adenosylcobinamide-GDP and alpha-ribazole to generate adenosylcobalamin (Ado-cobalamin). Also synthesizes adenosylcobalamin 5'-phosphate from adenosylcobinamide-GDP and alpha-ribazole 5'-phosphate.
  Evidence for the pathway: by sequence model
